Relations of Homo sapiens 4-nitrophenyl hydrogen sulfate in Recon X, through Pathway Commons
The pairs below are inferred automatically from reactions and complexes. Any citations are for those, not for the pair itself.

4-nitrophenyl hydrogen sulfate is produced from 3'-phosphonato-5'-adenylyl sulfate(4-) [PMID 8697101, 9566739, 9852044, 11535246, 12039030, 15293241]; 4-nitrophenolate [PMID 11535246, 15293241].